CblR regulon
Sulfolobus acidocaldarius DSM 639, RegPrecise 3

Biological process: Cobalamin biosynthesis
Regulog: CblR - Sulfolobales
Regulator type: Transcription factor
Size: 11 genes in 5 operons
Method: comparative genomics reconstruction; positions are relative to the first gene's start codon

Regulated operons:
Operon bluB
  Site: GATGGATAATCTATCCATA at -18 (score 6.1)
  bluB (Saci_0250): Cob(II)yrinic acid a,c-diamide reductase
Operon hoxN
  Site: ATTGGATAGGCTATCCATA at -23 (score 6.3)
  hoxN (Saci_2028): HoxN/HupN/NixA family cobalt transporter
Operon btuC-btuD
  Site: TATGGATAAGCTATCCACA at -24 (score 6.2)
  btuC (Saci_1221): Vitamin B12 ABC transporter, permease component BtuC
  btuD (Saci_1222): Vitamin B12 ABC transporter, ATPase component BtuD
Operon cbiC-cbiH-cbiD-cbiT-cbiL-cbiF
  Site: TTTGGATACCCTATCCATC at -1 (score 5.9)
  cbiC (Saci_0399): Cobalt-precorrin-8x methylmutase (EC 5.4.1.2)
  cbiH (Saci_0398): Cobalt-precorrin-3b C17-methyltransferase
  cbiD (Saci_0397): Cobalt-precorrin-6 synthase, anaerobic
  cbiT (Saci_0396): Cobalt-precorrin-6y C15-methyltransferase [decarboxylating] (EC 2.1.1.-)
  cbiL (Saci_0395): Cobalt-precorrin-2 C20-methyltransferase (EC 2.1.1.130)
  cbiF (Saci_0394): Cobalt-precorrin-4 C11-methyltransferase (EC 2.1.1.133)
Operon btuF
  Site: TATGGATAGCCTATCCTAC at -24 (score 5.8)
  btuF (Saci_1220): Vitamin B12 ABC transporter, B12-binding component BtuF
